Candidate Homo sapiens genes, from OCR of the figure and alias matching: FAS, MDM2, CDK2, CDK6, CDK4, BAX
Candidate Mus musculus genes, from OCR of the figure and alias matching: Fasl, Fas, Mdm2, Cdk2, Cdk6, Cdk4, Bax

Caption: The active compounds of TCM act on the p53 signaling pathway. The figure was created by Figdraw (https://www.figdraw.com/static/index.html#/)
Paper: Traditional Chinese medicine for colorectal cancer treatment: potential targets and mechanisms of action. Jin-Fang Chen, et al. Chin Med. 2023;18:14. PMC9923939, F6
Pathway figure: Traditional Chinese medicine for colorectal cancer treatment: potential targets and mechanisms of action
